Organism: Danio rerio
Source: miRTarBase
Content: experimentally tested microRNA to target interactions; genes are those of the organism named

Repressed targets with strong evidence (1):
- fbxw7 (F-box and WD repeat domain containing 7): Luciferase reporter assay, Western blotting, RNA-seq, Immunofluorescence, qRT-PCR; PMID 32160702

microRNA: dre-miR-25-3p
